Various classes of lncRNAs
Long non-coding RNAs are novel players in oral inflammatory disorders, potentially premalignant oral epithelial lesions and oral squamous cell carcinoma (Review). Kaiying Zhang, et al. Int J Mol Med. 2020 Aug;46(2):535-545. PMC7307862, F2

Schematic diagram of the various classes of lncRNAs. Classification according to lncRNAs (A) length, (B) location with respect to protein coding genes, (C) location with specific DNA regulatory elements and loci, (D) lncRNAs function, (E) biogenesis pathway and stability, (F) subcellular localization or origin. (G) association with specific biological processes. The green arrow indicates induction, and the red T indicates inhibition. HOTAIR, HOX transcript antisense RNA; MALAT1, metastasis associated lung adenocarcinoma transcript 1; UTR, untranslated region; uaRNAs, 3′-untranslated region-associated RNAs; EED, embryonic ectoderm development; EZH2, enhancer of zeste homolog 2; PRC2, polycomb repressive complex 2; RNAPII, RNA polymerase II; NUTs, Nrd1-unterminated transcripts; CUTs, cryptic unstable transcripts; XUTs, Xrn1-sensitive unannotated transcripts; PROMPT, promoter upstream transcript; ncmtRNAs, long noncoding mitochondrial RNAs; GRC-RNAs, GAA repeat-containing RNAs; cheRNA, chromatin-enriched RNA; si-lncRNA, stress-induced lncRNA; SAL, senescence-associated lncRNA; vlincRNAs, very long intergenic non-coding RNAs; SALNR, senescence-associated long non coding RNA; PCATs, prostate cancer-associated transcripts; PCA3, prostate cancer antigen 3; NAST, non-annotated stem transcript.

Candidate Homo sapiens genes, from OCR of the figure and alias matching: AIRN, TBX5, NKX2-5, TBX20, EGOT, HOTAIR, MYOPARR, AIR, EED, EZH2, FENDRR, MEG3, PCA3
Candidate Mus musculus genes, from OCR of the figure and alias matching: nt, Airn, Tbx5, Nkx2-5, Tbx20, Hotair, Myoparr, Eed, Ezh2, Fendrr, sal, Meg3
